Possible Homo sapiens genes, matched automatically to the figure's text: SOS1, SOS2

Caption: Working model of the mechanism of FtbZIP12 in improving osmotic stress tolerances. FtbZIP12 may improve Tartary buckwheat stress resistance by regulating related downstream stress genes, the SOS pathway gene, and the P5CS1-driven proline synthesis pathway. Solid arrows indicate proven pathways whereas the dashed arrows show speculative pathways that remain to be confirmed.
Paper: FtbZIP12 Positively Regulates Responses to Osmotic Stress in Tartary Buckwheat. Wenfeng Weng, et al. Int J Mol Sci. 2022 Nov;23(21):13072. PMC9658761, F8
Pathway figure: FtbZIP12 Positively Regulates Responses to Osmotic Stress in Tartary Buckwheat
